Pathway: 7-cyano-7-deazaguanine biosynthesis
Organism: Synechococcus sp. (strain CC9311)

Class: Purine metabolism

Member: 7-cyano-7-deazaguanine synthase, gene queC (sync_2864), UniProt Q0I671, EC 6.3.4.20
  7-carboxy-7-carbaguanine + NH4(+) + 2 ATP => 7-cyano-7-carbaguanine + 2 AMP + 2 diphosphate + 2 H(+) [RHEA:27982]
  7-carboxy-7-carbaguanine + ATP + H(+) => 7-carboxyadenylyl-7-carbaguanine + diphosphate [RHEA:85175]
  7-carboxyadenylyl-7-carbaguanine + NH4(+) => 7-amido-7-carbaguanine + AMP + 2 H(+) [RHEA:85179]
  7-amido-7-carbaguanine + ATP => 7-iminomethyladenylyl-7-carbaguanine + diphosphate [RHEA:85183]
  7-iminomethyladenylyl-7-carbaguanine => 7-cyano-7-carbaguanine + AMP + H(+) [RHEA:85187]
  Cofactors: Zn(2+)
  Evidence for the pathway: by sequence model
